Biosynthesis of fusaricidin B in Paenibacillus polymyxa

Organism: Paenibacillus polymyxa (NCBI taxon 1406)
Biosynthetic class: NRPS, Type I (release by macrolactonization); PKS
Locus: EF451155.3, positions 10739-42549. Evidence linking the locus to the compound: Knock-out studies
Annotation: completeness complete, quality questionable.

Compounds
- fusaricidin B: C42H76N10O11, 896.5695 Da; SMILES CC(C)[C@H]1NC(=O)[C@@H](NC(=O)CC(O)CCCCCCCCCCCCNC(N)=N)C(C)OC(=O)[C@@H](C)NC(=O)[C@@H](CCC(N)=O)NC(=O)[C@H](NC(=O)[C@@H](NC1=O)C(C)C)[C@H](C)O; bioactivity: antifungal, surfactant; database ids npatlas:NPA0553, chemspider:8923602

Assembly line
Module 1 on fusC (PKS trans at): ketosynthase
Module 2 on fusA (NRPS type1): condensation (Starter) - adenylation selecting threonine [Sequence-based prediction]
Module 3 on fusA (NRPS type1): condensation (LCL) - adenylation selecting valine [Sequence-based prediction] - epimerase
Module 4 on fusA (NRPS type1): condensation (DCL) - adenylation selecting tyrosine [Structure-based inference [doi:10.1016/j.chembiol.2007.12.014, doi:10.1128/AEM.02662-06, doi:10.1139/w02-002]]
Module 5 on fusA (NRPS type1): condensation (LCL) - adenylation selecting threonine [Structure-based inference] - epimerase
Module 6 on fusA (NRPS type1): condensation (DCL) - adenylation selecting asparagine [Sequence-based prediction] - epimerase
Module 7 on fusA (NRPS type1): condensation (DCL) - adenylation selecting D-alanine [Activity assay]

Genes, in cluster order
- fusG (ACA34357.1): enoyl-acyl carrier protein reductase. role: tailoring; domains adh_short_C2
- fusF (ACA34358.1): acyl-CoA ligase. role: tailoring; domain order AMP-binding
- fusE (ACA34359.1): aldehyde dehydrogenase. role: tailoring; domains Aldedh
- fusD (ACA34360.1): acetolactate synthase large subunit. role: tailoring; domains TPP_enzyme_N, TPP_enzyme_C
- fusC (ACA34361.1): 3-oxoacyl-acyl carrier protein synthase. role: tailoring; domain order PKS_KS(Iterative-KS)
- fusB (ACA34362.1): (3R)-hydroxymyristoyl-acyl carrier protein dehydratase. role: tailoring
- fusA (ABQ96384.2): fusaricidin synthetase. role: scaffold biosynthesis (shown by knock-out); domain order Condensation_Starter - AMP-binding - PCP - Condensation_LCL - AMP-binding - PCP - Epimerization - TIGR01720 - Condensation_DCL - AMP-binding - PCP - Condensation_LCL - AMP-binding - PCP - Epimerization - TIGR01720 - Condensation_DCL - AMP-binding - PCP - Epimerization - TIGR01720 - Condensation_DCL - AMP-binding - PCP - Thioesterase
- fusTE (ACA34363.1): alpa/beta hydrolase-thioesterase. role: scaffold biosynthesis; domain order Thioesterase

References: PMID 17400768, PMID 18291316, doi:10.1016/j.chembiol.2007.12.014, doi:10.1128/AEM.02662-06, doi:10.1139/w02-002